# CYP2B6 inhibitor
KEGG drug group DG02892

## Class
- Metabolizing enzyme inhibitor

## Members
- Ticlopidine
- D08594  Ticlopidine (INN)
- D01028  Ticlopidine hydrochloride (JP19/USP)  <JP>
- D00583  Thiotepa (JAN/USP/INN)  <JP/US>
- D01980  Luliconazole (JAN/USAN/INN)  <JP/US>
- D09731  Crizotinib (JAN/USAN/INN)  <JP/US>
- Methylthioninium chloride
- C00220  Methylene blue
- D02312  Methylene blue (USP)  <US>
- D10537  Methylthioninium chloride hydrate (JAN)  <JP>
